iSBO_1134: Threonine and Lysine Metabolism
Organism: Shigella boydii Sb227
18 reactions and 18 genes.

1. Aspartate kinase (ASPK), EC 2.7.2.4
   L-Aspartate + ATP ⇌ 4-Phospho-L-aspartate + ADP  (cytosol)
   Genes: thrA [SBO_0001] or metL [SBO_3960] or lysC [SBO_4052]
   Rhea 23779, 23777; KEGG R00480; MetaNetX MNXR96085

2. Aspartate-semialdehyde dehydrogenase (ASAD), EC 1.2.1.11
   L-Aspartate 4-semialdehyde + NADP+ + Phosphate ⇌ 4-Phospho-L-aspartate + H+ + NADPH  (cytosol)
   Genes: asd [SBO_3431]
   Rhea 24285, 24284; KEGG R02291; MetaNetX MNXR96039

3. L-allo-threonine dehydrogenase (ATHRDHr), EC 1.1.1.381
   L-Allo-threonine + NADP+ ⇌ L-2-Amino-3-oxobutanoate + H+ + NADPH  (cytosol)
   Genes: ydfG [SBO_1613]
   Rhea 30057, 30058; KEGG R10851; MetaNetX MNXR96121

4. L-2-amino-3-oxobutanoate decarboxylation (spontaneous) (AOBUTDs), EC 1.1.1.381
   L-2-Amino-3-oxobutanoate + H+ → Aminoacetone + CO2  (cytosol)
   Genes: none (spontaneous)
   Rhea 25654, 25655; KEGG R03758; MetaNetX MNXR95851

5. Aminopropanol dehydrogenase reversible (APPLDHr), EC 2.3.1.37, 1.1.1.75
   Aminoacetone + H+ + NADH ⇌ 1-Aminopropan-2-ol + NAD+  (cytosol)
   Genes: gldA [SBO_3965]
   Rhea 16520, 16519; KEGG R03759; MetaNetX MNXR95894

6. Homoserine dehydrogenase (NADPH) (HSDy), EC 1.1.1.3
   L-Homoserine + NADP+ ⇌ L-Aspartate 4-semialdehyde + H+ + NADPH  (cytosol)
   Genes: metL [SBO_3960] or thrA [SBO_0001]
   Rhea 15761, 15764; KEGG R01775; MetaNetX MNXR100734

7. Dihydrodipicolinate synthase (DHDPS)
   L-Aspartate 4-semialdehyde + Pyruvate → 2,3-Dihydrodipicolinate + 2 H2O + H+  (cytosol)
   Genes: dapA [SBO_2495]
   Rhea 14846, 14848; MetaNetX MNXR125801

8. Dihydrodipicolinate reductase (NADPH) (DHDPRy), EC 1.3.1.26
   2,3-Dihydrodipicolinate + H+ + NADPH → NADP+ + 2,3,4,5-Tetrahydrodipicolinate  (cytosol)
   Genes: dapB [SBO_0030]
   MetaNetX MNXR134418

9. Tetrahydrodipicolinate succinylase (THDPS), EC 2.3.1.117
   H2O + Succinyl-CoA + 2,3,4,5-Tetrahydrodipicolinate → CoA + N-Succinyl-2-L-amino-6-oxoheptanedioate  (cytosol)
   Genes: dapD [SBO_0154]
   Rhea 17325, 17327; KEGG R04365; MetaNetX MNXR104806

10. Succinyldiaminopimelate transaminase (SDPTA), EC 2.6.1.17
   2-Oxoglutarate + N-Succinyl-LL-2,6-diaminoheptanedioate ⇌ L-Glutamate + N-Succinyl-2-L-amino-6-oxoheptanedioate  (cytosol)
   Genes: argD [SBO_3341]
   Rhea 11960, 11961; KEGG R04475; MetaNetX MNXR104301

11. Homoserine kinase (HSK), EC 2.7.1.39
   ATP + L-Homoserine → ADP + H+ + O-Phospho-L-homoserine  (cytosol)
   Genes: thrB [SBO_0002]
   Rhea 13985, 13987; KEGG R01771; MetaNetX MNXR100737

12. Threonine synthase (THRS), EC 4.2.3.1
   H2O + O-Phospho-L-homoserine → Phosphate + L-Threonine  (cytosol)
   Genes: thrC [SBO_0003]
   Rhea 10842, 10841; KEGG R01466; MetaNetX MNXR104846

13. Threonine aldolase (THRA), EC 4.1.2.5, 4.1.2.48
   L-Threonine → Acetaldehyde + Glycine  (cytosol)
   Genes: glyA [SBO_2579] or ybjU [SBO_0803]
   Rhea 19625, 19626; KEGG R00751; MetaNetX MNXR104833

14. Phospho-L-threonine phosphatase (periplasmic) (PTHRpp), EC 3.1.3
   H2O + L-Threonine O-3-phosphate → Phosphate + L-Threonine  (periplasm)
   Genes: aphA [SBO_4084]
   Rhea 30582, 30580; MetaNetX MNXR103332

15. Succinyl-diaminopimelate desuccinylase (SDPDS), EC 3.5.1.18
   H2O + N-Succinyl-LL-2,6-diaminoheptanedioate → LL-2,6-Diaminoheptanedioate + Succinate  (cytosol)
   Genes: dapE [SBO_2488]
   Rhea 22611, 22608; KEGG R02734; MetaNetX MNXR104300

16. Diaminopimelate epimerase (DAPE), EC 5.1.1.7
   LL-2,6-Diaminoheptanedioate ⇌ Meso-2,6-Diaminoheptanedioate  (cytosol)
   Genes: dapF [SBO_3820]
   Rhea 15396, 15395; KEGG R02735; MetaNetX MNXR97143

17. Diaminopimelate decarboxylase (DAPDC), EC 4.1.1.20
   Meso-2,6-Diaminoheptanedioate + H+ → CO2 + L-Lysine  (cytosol)
   Genes: lysA [SBO_2730]
   Rhea 15101, 15104; KEGG R00451; MetaNetX MNXR97141

18. L-allo-Threonine Aldolase (THRA2)
   L-Allo-threonine → Acetaldehyde + Glycine  (cytosol)
   Genes: glyA [SBO_2579] or ybjU [SBO_0803]

Genes: gldA, asd, thrA, metL, lysC, ydfG, dapB, dapA, lysA, dapF, thrB, aphA, dapE, argD, dapD, glyA, ybjU, thrC